grayanate biosynthesis (MetaCyc pathway; reactions matched in BKMS-react)

-  (EC 2.3.1); [acyl-carrier-protein] S-acetyltransferase (EC 2.3.1.38) [Homo sapiens FASN; Mus musculus Fasn; Saccharomyces cerevisiae S288C FAS1]; fatty-acid synthase system (EC 2.3.1.85) [Homo sapiens FASN; Mus musculus Fasn];  (EC 2.8.3): octanoyl-CoA + [acyl-carrier protein] = CoA + octanoyl-[acyl-carrier protein]
   note: natural substrates, generic, protein
   ids: MetaCyc RXN-14954; BRENDA BS320850
-  (EC 2.3.1): octanoyl-CoA + malonyl-CoA + holo acp domain within a [polyketide synthase] + H+ = 3-heptyl-2,4-dihydroxy-6-methylbenzoyl-[pks] + coenzyme A + CO2 + H2O
   note: natural substrates, generic, polymer, protein
   ids: MetaCyc RXN-22746
- no enzyme assigned: acetyl-CoA + malonyl-CoA + H+ + holo acp domain within a [polyketide synthase] = orsellinoyl-[pks] + coenzyme A + CO2 + H2O
   note: natural substrates, generic, polymer, protein
   ids: MetaCyc RXN-18828
-  (EC 1.14.19): 4-O-demethylsphaerophorin + dioxygen + reduced [NADPH-hemoprotein reductase] = 4-O-demethylgrayanate + oxidized [NADPH-hemoprotein reductase] + H2O
   note: natural substrates, generic, protein
   ids: MetaCyc RXN-22731
-  (EC 2.1.1): 4-O-demethylgrayanate + S-adenosyl-L-methionine = grayanate + S-adenosyl-L-homocysteine + H+
   note: natural substrates
   ids: MetaCyc RXN-22732
- no enzyme assigned: orsellinoyl-[pks] + 3-heptyl-2,4-dihydroxy-6-methylbenzoyl-[pks] + H2O = 4-O-demethylsphaerophorin + holo acp domain within a [polyketide synthase] + H+
   note: natural substrates, generic, polymer, protein
   ids: MetaCyc RXN-22730
Gene names in square brackets are Swiss-Prot proteins with that EC number.